tmTNF-Alpha-induced STAT1-dependent apoptotic signaling via TNFR1
STAT1 mediates transmembrane TNF-alpha-induced formation of death-inducing signaling complex and apoptotic signaling via TNFR1. Yaping Jiang, et al. Cell Death Differ. 2017 Apr;24(4):660-671. PMC5384023, F7

tmTNF-α-induced STAT1-dependent apoptotic signaling via TNFR1. sTNF-α induces binding of TRADD to the DD of TNFR1. TNFR1-bound TRADD further recruits TRAF2 and cIAP1/2 at the plasma membrane to activate NF-κB pathway. However, after TNFR1 internalization, STAT1 binds to TRADD and is phosphorylated at tyrosine 701, which excludes the binding of TRAF2 and cIAP1 to TRADD and attenuates NF-κB activation. Meanwhile, TRADD recruits FADD and caspase 8 to form DISC in the cytoplasm to mediate apoptosis. In contrast, tmTNF-α induces binding of STAT1 to the SD of TNFR1 and STAT1 serine phosphorylation at 727. The S727 phosphorylated STAT1 further recruits TRADD to form DISC at the plasma membrane to trigger apoptosis, but not NF-κB activation

Candidate Homo sapiens genes, from OCR of the figure and alias matching: STAT1, TRADD, FADD, TRAF2
